Kinetic measurements of one enzymatic reaction
Arabidopsis thaliana: With NAD(+) or NADP(+) as acceptor (EC 1.1.1), AKR4C9 (Q0PGJ6). Source: Characterization of two novel aldo-keto reductases from Arabidopsis: expression patterns, broad substrate specificity, and an open active-site structure suggest a role in toxicant metabolism following stress (PMID 19616008).
  forward direction; rate law Michaelis-Menten; recombinant; pH 7, 25 °C; Km(Benzaldehyde) 0.001445 ± 0.000754 M, kcat/Km(Benzaldehyde) 4333 M^-1 s^-1, kcat 6.25 ± 2.7 s^-1, concentration(NADPH) 0.00015 M
Bacillus subtilis: With NAD(+) or NADP(+) as acceptor (EC 1.1.1), yhdN (P80874). Source: Structural and catalytic diversity in the two family 11 aldo-keto reductases (PMID 15019785).
  forward direction; rate law Michaelis-Menten; pH 7, 25 °C; concentration(Benzaldehyde) 0.255 M, concentration(NADPH) 0.00025 M, Km(Benzaldehyde) 0.00191 M, kcat 2.59 s^-1
Bos taurus: alcohol dehydrogenase (NADP+) (EC 1.1.1.2), AKR1A1 (Q3ZCJ2). Source: Purification and Characterization of a Reduced Nicotinamide Adenine Dinucleotide Phosphate-linked Aldehyde Reductase from Brain (PMID 4393513).
  forward direction; pH 7, 22 °C; Vmax 3.8e-07 mol s^-1 g^-1, concentration(NADPH) 0.00016 M, Km(Benzaldehyde) 1.7e-05 M
Escherichia coli: alcohol dehydrogenase (NADP+) (EC 1.1.1.2), yqhD (Q46856). Source: Crystal structure of E.coli alcohol dehydrogenase YqhD: evidence of a covalently modified NADP coenzyme (PMID 15327949).
  reverse direction; recombinant; pH 7.7, 22 °C; kcat 0.0009167 ± 8.333e-05 s^-1, concentration(unknown compound) 6e-07 M, concentration(Benzyl alcohol) 0 to 0.1 M, concentration(NADP+) 0.0005 M, Km(Benzyl alcohol) 0.006 ± 0.0017 M, kcat/Km(Benzyl alcohol) 0.15 M^-1 s^-1
  reverse direction; recombinant; pH 7.7, 22 °C; concentration(NADP+) 0 to 2e-05 M, kcat 0.04667 ± 0.04 s^-1, Km(NADP+) 0.0001 ± 0.0001 M, concentration(Benzyl alcohol) 0.05 M, concentration(unknown compound) 1e-06 M
Homo sapiens: glucuronate reductase (EC 1.1.1.19). Source: Polyol-pathway enzymes of human brain. Partial purification and properties of aldose reductase and hexonate dehydrogenase (PMID 6773519).
  forward direction; tissue brain; rate law Michaelis-Menten; pH 6.2, 30 °C; Km(Benzaldehyde) 0.003 M, concentration(NADPH) 0.00012 M
Homo sapiens: alcohol dehydrogenase (NADP+) (EC 1.1.1.2). Source: Purification and properties of human liver aldehyde reductases (PMID 6753936).
  forward direction; tissue liver; rate law Michaelis-Menten; pH 5.3, 37 °C; concentration(NADPH) 0.0001 M, Km(Benzaldehyde) 2.3e-05 M
Homo sapiens: alcohol dehydrogenase (NADP+) (EC 1.1.1.2), AKR1A1 (P14550). Source: Purification and properties of NADPH-dependent aldehyde reductase from human liver (PMID 16919).
  forward direction; tissue liver; rate law Michaelis-Menten; pH 7, 25 °C; concentration(NADPH) 0.0001 M, Km(Benzaldehyde) 0.0034 M, kcat 0.47 s^-1
Homo sapiens: alcohol dehydrogenase (NADP+) (EC 1.1.1.2), AKR1A1 (P14550). Source: Purification and properties of human liver aldehyde reductases (PMID 6753936).
  forward direction; tissue liver; rate law Michaelis-Menten; pH 7, 37 °C; Km(Benzaldehyde) 0.00909 M, concentration(NADPH) 0.0001 M
Homo sapiens: aldehyde reductase (EC 1.1.1.21).
  forward direction; rate law Sequential ordered Bi Bi; recombinant; pH 7, 25 °C; Km(Benzaldehyde) 7e-06 M, kcat 2.467 s^-1, concentration(NADPH) 0.0001 M, kcat/Km(Benzaldehyde) 3.5e+05 M^-1 s^-1
Mus musculus: alcohol dehydrogenase (NADP+) (EC 1.1.1.2). Source: Resolution and partial characterization of two aldehyde reductases of mammalian liver (PMID 15991).
  forward direction; tissue liver; pH 6.4, 25 °C; concentration(NADPH) 7.5e-05 M, Km(Benzaldehyde) 0.00105 M, Vmax 0.0008333 katal l^-1
Mus musculus: alcohol dehydrogenase (NADP+) (EC 1.1.1.2), Akr1a1 (Q9JII6). Source: Resolution and partial characterization of two aldehyde reductases of mammalian liver (PMID 15991).
  forward direction; tissue liver; pH 5.4, 25 °C; Km(Benzaldehyde) 0.000336 M, concentration(NADPH) 7.5e-05 M, Vmax 3e-05 katal l^-1
Mycobacterium bovis: alcohol dehydrogenase (NADP+) (EC 1.1.1.2), adhC (P0A4X1). Source: Overexpression, purification and characterization of Mycobacterium bovis BCG alcohol dehydrogenase (PMID 10336611).
  forward direction; rate law Michaelis-Menten; recombinant; pH 7.3, 22 °C; kcat/Km(Benzaldehyde) 6.8e+05 M^-1 s^-1, kcat 7.2 ± 0.4 s^-1, Km(Benzaldehyde) 1.1e-05 ± 3e-06 M, concentration(NADPH) 0.00025 M
Mycobacterium smegmatis: alcohol dehydrogenase (NADP+) (EC 1.1.1.2), adhc1 (P0CH36). Source: Molecular and biochemical characterisation of Mycobacterium smegmatis alcohol dehydrogenase C (PMID 11257547).
  forward direction; pH 7.3; kcat/Km(Benzaldehyde) 6.05e+05 M^-1 s^-1, Km(Benzaldehyde) 5.3e-05 M, kcat 32.1 s^-1, concentration(NADPH) 0.00025 M

Reaction: H+ + NADPH + Benzaldehyde <-> NADP+ + Benzyl alcohol (SABIO-RK)